Curated chemical-gene interactions, Comparative Toxicogenomics Database
Organism: Sus scrofa

Interactions in context:
- [the compound binds to Dermatan Sulfate] which binds to FGF10 protein (PMID 14699094)
- [the compound binds to Dermatan Sulfate] which binds to FGF18 protein (PMID 14699094)
- [the compound binds to Dermatan Sulfate] which binds to FGF2 protein (PMID 14699094)
- [the compound binds to Dermatan Sulfate] which binds to MDK protein (PMID 14699094)
- [the compound binds to Dermatan Sulfate] which binds to PTN protein (PMID 14699094)

Compound: Chondroitin Sulfates (MeSH D002809)
